EC 3.4.21.39: chymase (BRENDA) (part 5 of 8)
Reaction: preferential cleavage: Phe-/- > Tyr-/- > Trp-/- > Leu-/-

Ki:
- 0.00000112 mM for 2-[2-[2-[5-amino-2-(3-methoxy-phenyl)-6-oxo-6H-pyrimidin-1-yl]-acetylamido]-3-phenyl-propionyl]-benzooxazole-5-carboxylic acid methyl ester; Canis lupus familiaris [Akahoshi 2001b]
- 0.00000262 mM for 2-[2-[2-(5-amino-6-oxo-2-pyridin-3-yl-6H-pyrimidin-1-yl)-acetylamino]-3-phenyl-propionyl]-benzooxazole-5-carboxylic acid methyl ester (pH 7.5, 37°C); Homo sapiens [Akahoshi 2001c]
- 0.00000356 mM for 2-[2-[2-(5-amino-6-oxo-2-phenyl-6H-pyrimidin-1-yl)-acetylamino]-3-phenyl-propionyl]-benzooxazole-5-carboxylic acid methyl ester (pH 7.5, 37°C); Homo sapiens [Akahoshi 2001c]
- 0.00000368 mM for 2-[2-[2-[5-amino-2-(4-fluoro-phenyl)-6-oxo-6H-pyrimidin-1-yl]-acetylamido]-3-phenyl-propionyl]-benzooxazole-5-carboxylic acid methyl ester; Canis lupus familiaris [Akahoshi 2001b]
- 0.000005 mM for 1-(2-Amino-3-methyl-butyryl)-pyrrolidine-2-carboxylic acid (1-benzyl-3,3,3-trifluoro-2-oxo-propyl)-amide (pH 7.5, 37°C); Homo sapiens [Akahoshi 2001c]
- 0.000005 mM for 2-(benzylamino)-4H-3,1-benzoxazin-4-one (pH 8.0, 25°C); Homo sapiens [Neumann 2001]
- 0.00000557 mM for 2-[2-[2-(5-amino-6-oxo-2-phenyl-6H-pyrimidin-1-yl)-acetylamino]-3-phenyl-propionyl]-benzooxazole-5-carboxylic acid methyl ester; Homo sapiens [Akahoshi 2001b]
- 0.0000056 mM for 2-[2-[2-[5-amino-2-(3-amino-phenyl)-6-oxo-6H-pyrimidin-1-yl]-acetylamido]-3-phenyl-propionyl]-benzooxazole-5-carboxylic acid methyl ester; Homo sapiens [Akahoshi 2001b]
- 0.00000771 mM for 2-[2-[2-[5-amino-2-(4-fluoro-phenyl)-6-oxo-6H-pyrimidin-1-yl]-acetylamido]-3-phenyl-propionyl]-benzooxazol-5-carboxylic acid ethylamide (pH 7.5, 37°C); Homo sapiens [Akahoshi 2001c]
- 0.00000932 mM for 2-[2-[2-[5-amino-2-(4-fluoro-phenyl)-6-oxo-6H-pyrimidin-1-yl]-acetylamido]-3-phenyl-propionyl]-benzooxazol-5-carboxylic acid diethylamide (pH 7.5, 37°C); Homo sapiens [Akahoshi 2001c]
- 0.0000097 mM for 2-[5-Amino-2-(4-fluoro-phenyl)-6-oxo-6H-pyrimidin-1-yl]-N-[1-benzyl-2-oxo-2-(5-phenyl-benzooxazol-2-yl)-ethyl]-acetamide (pH 7.5, 37°C); Homo sapiens [Akahoshi 2001c]
- 0.0000097 mM for 2-[5-Amino-2-(4-fluorophenyl)-6-oxo-1,6-dihydro-1-pyrimidinyl]-N-[1-[(5-hydroxybenzoxazol-2-yl)carbonyl]-2-phenylethyl]acetamide (pH 7.5, 37°C); Homo sapiens [Akahoshi 2001c]
- 0.0000102 mM for 2-[2-[2-[5-amino-2-(4-fluoro-phenyl)-6-oxo-6H-pyrimidin-1-yl]-acetylamido]-3-phenyl-propionyl]-benzooxazol-5-carboxylic acid ethyl ester (pH 7.5, 37°C); Homo sapiens [Akahoshi 2001c]
- 0.0000102 mM for 2-[2-[2-[5-amino-2-(4-fluoro-phenyl)-6-oxo-6H-pyrimidin-1-yl]-acetylamido]-3-phenyl-propionyl]-benzooxazol-6-carboxylic acid methyl ester (pH 7.5, 37°C); Homo sapiens [Akahoshi 2001c]
- 0.000011 mM for 2-(N-benzyl-N-methylamino)-4H-3,1-benzoxazin-4-one (pH 8.0, 25°C); Homo sapiens [Neumann 2001]
- 0.000012 mM for 2-[5-Amino-2-(4-fluorophenyl)-6-oxo-1,6-dihydro-1-pyrimidinyl]-N-[1-[(5-carbamoylbenzoxazol-2-yl)carbonyl]-2-phenylethyl]acetamide (pH 7.5, 37°C); Homo sapiens [Akahoshi 2001c]
- 0.0000131 mM for chymostatin; Homo sapiens [Akahoshi 2001b]
- 0.0000131 mM for chymostatin (pH 7.5, 37°C); Homo sapiens [Akahoshi 2001c]
- 0.0000133 mM for 2-[5-Amino-2-(4-fluorophenyl)-6-oxo-1,6-dihydro-1-pyrimidinyl]-N-[1-[(2-benzoxazolyl)carbonyl]-2-phenylethyl]-acetamide (pH 7.5, 37°C); Homo sapiens [Akahoshi 2001c]
- 0.0000138 mM for 2-[2-[2-(5-amino-6-oxo-2-pyridin-4-yl-6H-pyrimidin-1-yl)-acetylamino]-3-phenyl-propionyl]-benzooxazole-5-carboxylic acid methyl ester (pH 7.5, 37°C); Homo sapiens [Akahoshi 2001c]
- 0.000014 mM for 2-(N-methyl-N-phenylamino)-4H-3,1-benzoxazin-4-one (pH 8.0, 25°C); Homo sapiens [Neumann 2001]
- 0.0000143 mM for 2-(2-[2-[5-amino-2-(3-fluoro-phenyl)-6-oxo-6H-pyrimidin-1-yl]-acetylamido]-3-phenyl-propionyl)-benzooxazole-5-carboxylic acid methyl ester; Homo sapiens [Akahoshi 2001b]
- 0.0000157 mM for 2-[2-[2-[5-amino-2-(3-nitro-phenyl)-6-oxo-6H-pyrimidin-1-yl]-acetylamido]-3-phenyl-propionyl]-benzooxazole-5-carboxylic acid methyl ester (pH 7.5, 37°C); Homo sapiens [Akahoshi 2001c]
- 0.0000166 mM for 2-[2-[2-[5-amino-2-(4-fluoro-phenyl)-6-oxo-6H-pyrimidin-1-yl]-acetylamido]-3-phenyl-propionyl]-benzooxazole-5-carboxylic acid methyl ester (pH 7.5, 37°C); Homo sapiens [Akahoshi 2001c]
- 0.0000169 mM for 2-[2-[2-[5-amino-2-(3-chloro-phenyl)-6-oxo-6H-pyrimidin-1-yl]-acetylamido]-3-phenyl-propionyl]-benzooxazole-5-carboxylic acid methyl ester (pH 7.5, 37°C); Homo sapiens [Akahoshi 2001c]
- 0.0000169 mM for 2-[5-Amino-2-(4-fluorophenyl)-6-oxo-1,6-dihydro-1-pyrimidinyl]-N-[1-[(5-carboxybenzoxazol-2-yl)carbonyl]-2-phenylethyl]acetamide (pH 7.5, 37°C); Homo sapiens [Akahoshi 2001c]
- 0.000017 mM for 2-(N-benzyl-N-methylamino)-6-methyl-4H-3,1-benzoxazin-4-one (pH 8.0, 25°C); Homo sapiens [Neumann 2001]
- 0.0000185 mM for 2-[2-[2-[5-amino-2-(3-fluoro-phenyl)-6-oxo-6H-pyrimidin-1-yl]-acetylamido]-3-phenyl-propionyl]-benzooxazole-5-carboxylic acid methyl ester (pH 7.5, 37°C); Homo sapiens [Akahoshi 2001c]
- 0.0000226 mM for 2-(2-[2-[5-amino-2-(4-fluoro-phenyl)-6-oxo-6H-pyrimidin-1-yl]-acetylamido]-3-phenyl-propionyl)-benzooxazole-5-carboxylic acid methyl ester; Homo sapiens [Akahoshi 2001b]
- 0.000026 mM for 2-(2-[2-[5-amino-2-(4-fluoro-phenyl)-6-oxo-6H-pyrimidin-1-yl]-acetylamido]-3-phenyl-propionyl)-benzooxazole-5-carboxylic acid methyl ester; Homo sapiens [Akahoshi 2001b]
- 0.0000261 mM for 2-(2-[2-[5-amino-2-(3-chloro-phenyl)-6-oxo-6H-pyrimidin-1-yl]-acetylamido]-3-phenyl-propionyl)-benzooxazole-5-carboxylic acid methyl ester; Homo sapiens [Akahoshi 2001b]
- 0.000028 mM for N-[2-[5-amino-2-(3-chloro-phenyl)-6-oxo-6H-pyrimidin-1-yl]-acetyl]-N,N'-dibenzyl-2,2-difluoro-malonamide (pH 7.5, 37°C); Canis lupus familiaris [Akahoshi 2001c]
- 0.0000289 mM for 2-[2-[2-(5-amino-6-oxo-2-m-tolyl-6H-pyrimidin-1-yl)-acetylamino]-3-phenyl-propionyl]-benzooxazole-5-carboxylic acid methyl ester (pH 7.5, 37°C); Homo sapiens [Akahoshi 2001c]
- 0.000029 mM for 6-methyl-2-(N-methyl-N-phenylamino)-4H-3,1-benzoxazin-4-one (pH 8.0, 25°C); Homo sapiens [Neumann 2001]
- 0.00003 mM for 2-(2-[2-[5-amino-2-(4-fluoro-phenyl)-6-oxo-6H-pyrimidin-1-yl]-acetylamido]-3-phenyl-propionyl)-benzooxazol-5-carboxylic acid ethyl ester; Homo sapiens [Akahoshi 2001b]
- 0.0000325 mM for 2-[2-[2-[5-amino-2-(3-methoxy-phenyl)-6-oxo-6H-pyrimidin-1-yl]-acetylamido]-3-phenyl-propionyl]-benzooxazole-5-carboxylic acid methyl ester (pH 7.5, 37°C); Homo sapiens [Akahoshi 2001c]
- 0.0000404 mM for 2-[2-[2-[5-amino-2-(4-fluoro-phenyl)-6-oxo-6H-pyrimidin-1-yl]-acetylamido]-3-phenyl-propionyl]-benzooxazole-5-carboxylic acid methyl ester; Mus musculus [Akahoshi 2001b]
- 0.0000418 mM for 2-(2-[2-[5-amino-2-(3-nitro-phenyl)-6-oxo-6H-pyrimidin-1-yl]-acetylamido]-3-phenyl-propionyl)-benzooxazole-5-carboxylic acid methyl ester; Homo sapiens [Akahoshi 2001b]
- 0.0000435 mM for 2-[2-[2-(5-amino-6-oxo-2-pyridin-4-yl-6H-pyrimidin-1-yl)-acetylamino]-3-phenyl-propionyl]-benzooxazole-5-carboxylic acid methyl ester; Homo sapiens [Akahoshi 2001b]
- 0.0000442 mM for 2-[2-[2-(5-amino-6-oxo-2-m-tolyl-6H-pyrimidin-1-yl)-acetylamino]-3-phenyl-propionyl]-benzooxazole-5-carboxylic acid methyl ester; Homo sapiens [Akahoshi 2001b]
- 0.0000485 mM for 2-[2-[2-[5-amino-2-(3-methoxy-phenyl)-6-oxo-6H-pyrimidin-1-yl]-acetylamido]-3-phenyl-propionyl]-benzooxazole-5-carboxylic acid methyl ester (i.e. Y40079, novel, potent and orally active chymase inhibitor which would be a useful tool in elucidating the pathophysiological roles of chymase); Homo sapiens [Akahoshi 2001b]
- 0.0000506 mM for 2-[5-Amino-6-oxo-2-(m-tolyl)-1,6-dihydro-1-pyrimidinyl]-N-(1-benzyl-3,3,3-trifluoro-2-oxopropyl)acetamide; Homo sapiens [Akahoshi 2001a]
- 0.0000506 mM for [1-[(1-Benzyl-2-hydroxy-2-oxazolo[5,4-b]pyridin-2-yl-ethylcarbamoyl)-methyl]-2-(4-fluoro-phenyl)-6-oxo-1,6-dihydro-pyrimidin-5-yl]-carbamic acid benzyl ester (pH 7.5, 37°C); Homo sapiens [Akahoshi 2001c]
- 0.0000563 mM for 2-(2-[2-[5-amino-2-(4-fluoro-phenyl)-6-oxo-6H-pyrimidin-1-yl]-acetylamido]-3-phenyl-propionyl)-benzooxazol-6-carboxylic acid methyl ester; Homo sapiens [Akahoshi 2001b]
- 0.0000595 mM for 2-(2-[2-[5-amino-2-(4-fluoro-phenyl)-6-oxo-6H-pyrimidin-1-yl]-acetylamido]-3-phenyl-propionyl)-benzooxazol-5-carboxylic acid diethylamide; Homo sapiens [Akahoshi 2001b]
- 0.0000606 mM for 2-[5-Amino-2-(4-fluoro-phenyl)-6-oxo-6H-pyrimidin-1-yl]-N-(1-benzyl-2-oxazolo[4,5-b]pyridin-2-yl-2-oxo-ethyl)-acetamide; Homo sapiens [Akahoshi 2001b]
- 0.0000639 mM for 2-[2-[2-[5-amino-2-(3-methoxy-phenyl)-6-oxo-6H-pyrimidin-1-yl]-acetylamido]-3-phenyl-propionyl]-benzooxazole-5-carboxylic acid methyl ester; Mus musculus [Akahoshi 2001b]
- 0.0000656 mM for 2-(5-Hydroxysuccinylamino-6-oxo-2-phenyl-1,6-dihydro-1-pyrimidinyl)-N-(1-benzyl-3,3,3-trifluoro-2-oxopropyl)acetamide; Homo sapiens [Akahoshi 2001a]
- 0.0000686 mM for 2-(2-[2-[5-amino-2-(4-fluoro-phenyl)-6-oxo-6H-pyrimidin-1-yl]-acetylamido]-3-phenyl-propionyl)-benzooxazol-5-carboxylic acid ethylamide; Homo sapiens [Akahoshi 2001b]
- 0.0000733 mM for 2-[5-Amino-2-(4-fluoro-phenyl)-6-oxo-6H-pyrimidin-1-yl]-N-[1-benzyl-2-(5-methoxy-benzooxazol-2-yl)-2-oxo-ethyl]-acetamide; Homo sapiens [Akahoshi 2001b]
- 0.0000774 mM for 2-[2-[2-(5-amino-6-oxo-2-pyridin-3-yl-6H-pyrimidin-1-yl)-acetylamino]-3-phenyl-propionyl]-benzooxazole-5-carboxylic acid methyl ester; Homo sapiens [Akahoshi 2001b]
- 0.00008 mM for L-Valyl-N-(1-benzyl-3,3,3-trifluoro-2-oxopropyl)-L-prolinamide hydrochloride; Homo sapiens [Akahoshi 2001a]
- 0.0000821 mM for 1-(2-Amino-3-methyl-butyryl)-pyrrolidine-2-carboxylic acid (1-benzyl-3,3,3-trifluoro-2-oxo-propyl)-amide; Homo sapiens [Akahoshi 2001b]
- 0.0000866 mM for 2-[2-[2-[5-amino-2-(3-methoxy-phenyl)-6-oxo-6H-pyrimidin-1-yl]-acetylamido]-3-phenyl-propionyl]-benzooxazole-5-carboxylic acid methyl ester; Rattus norvegicus [Akahoshi 2001b]
- 0.0000907 mM for 2-[5-Amino-2-(4-fluoro-phenyl)-6-oxo-6H-pyrimidin-1-yl]-N-[1-benzyl-2-(5-fluoro-benzooxazol-2-yl)-2-oxo-ethyl]-acetamide (pH 7.5, 37°C); Homo sapiens [Akahoshi 2001c]
- 0.0000931 mM for 2-[5-Amino-2-(4-fluoro-phenyl)-6-oxo-6H-pyrimidin-1-yl]-N-[1-benzyl-2-(5-fluoro-benzooxazol-2-yl)-2-oxo-ethyl]-acetamide; Homo sapiens [Akahoshi 2001b]
- 0.000094 mM for 2-[5-Amino-2-(4-fluorophenyl)-6-oxo-1,6-dihydro-1-pyrimidinyl]-N-[1-[(5-carbamoylbenzoxazol-2-yl)carbonyl]-2-phenylethyl]acetamide; Homo sapiens [Akahoshi 2001b]
- 0.000103 mM for 2-[2-[2-[5-amino-2-(4-fluoro-phenyl)-6-oxo-6H-pyrimidin-1-yl]-acetylamido]-3-phenyl-propionyl]-benzooxazole-5-carboxylic acid methyl ester; Rattus norvegicus [Akahoshi 2001b]
- 0.000105 mM for 2-(5-Acetylamino-6-oxo-2-phenyl-1,6-dihydro-1-pyrimidinyl)-N-(1-benzyl-3,3,3-trifluoro-2-oxopropyl)acetamide; Homo sapiens [Akahoshi 2001a]
- 0.00012 mM for 2-[5-Amino-2-(4-aminophenyl)-6-oxo-1,6-dihydro-1-pyrimidinyl]-N-(1-benzyl-3,3,3-trifluoro-2-oxopropyl)acetamide; Homo sapiens [Akahoshi 2001a]
- 0.000124 mM for 2-[5-Amino-2-(3-chlorophenyl)-6-oxo-1,6-dihydro-1-pyrimidinyl]-N-(1-benzyl-3,3,3-trifluoro-2-oxopropyl)acetamide; Homo sapiens [Akahoshi 2001a]
- 0.000125 mM for 2-[5-Amino-2-(4-fluorophenyl)-6-oxo-1,6-dihydro-1-pyrimidinyl]-N-[1-[(2-benzoxazolyl)carbonyl]-2-phenylethyl]-acetamide; Homo sapiens [Akahoshi 2001b]
- 0.000141 mM for 2-[5-Amino-2-(3-fluorophenyl)-6-oxo-1,6-dihydro-1-pyrimidinyl]-N-(1-benzyl-3,3,3-trifluoro-2-oxopropyl)acetamide; Homo sapiens [Akahoshi 2001a]
- 0.000146 mM for 2-(5-Benzyloxycarbonylamino-6-oxo-2-phenyl-1,6-dihydro-1-pyrimidinyl)-N-(1-benzyl-3,3,3-trifluoro-2-oxopropyl)acetamide; Homo sapiens [Akahoshi 2001a]
- 0.000174 mM for 2-[5-Amino-2-(4-fluoro-phenyl)-6-oxo-6H-pyrimidin-1-yl]-N-[1-benzyl-2-oxo-2-(5-phenyl-benzooxazol-2-yl)-ethyl]-acetamide; Homo sapiens [Akahoshi 2001b]
- 0.000182 mM for 2-[5-Amino-2-(4-fluoro-phenyl)-6-oxo-6H-pyrimidin-1-yl]-N-(2-benzothiazol-2-yl-1-benzyl-2-oxo-ethyl)-acetamide; Homo sapiens [Akahoshi 2001b]
- 0.000183 mM for 2-[5-Amino-2-(4-fluorophenyl)-6-oxo-1,6-dihydro-1-pyrimidinyl]-N-[1-[(5-hydroxybenzoxazol-2-yl)carbonyl]-2-phenylethyl]acetamide; Homo sapiens [Akahoshi 2001b]
- 0.000186 mM for 2-[5-Amino-6-oxo-2-(p-tolyl)-1,6-dihydro-1-pyrimidinyl]-N-(1-benzyl-3,3,3-trifluoro-2-oxopropyl)acetamide; Homo sapiens [Akahoshi 2001a]
- 0.000229 mM for 2-(5-Mehoxysuccinylamino-6-oxo-2-phenyl-1,6-dihydro-1-pyrimidinyl)-N-(1-benzyl-3,3,3-trifluoro-2-oxopropyl)acetamide; Homo sapiens [Akahoshi 2001a]
- 0.000237 mM for 2-[2-(4-Fluorophenyl)-5-hydroxysuccinylamino-6-oxo-2-phenyl-1,6-dihydro-1-pyrimidinyl]-N-(1-benzyl-3,3,3-trifluoro-2-oxopropyl)acetamide; Homo sapiens [Akahoshi 2001a]
- 0.000305 mM for 2-[5-Amino-2-(4-fluorophenyl)-6-oxo-1,6-dihydro-1-pyrimidinyl]-N-(1-benzyl-3,3,3-trifluoro-2-oxopropyl)acetamide; Homo sapiens [Akahoshi 2001a]
- 0.000306 mM for 2-(5-Benzoylamino-6-oxo-2-phenyl-1,6-dihydro-1-pyrimidinyl)-N-(1-benzyl-3,3,3-trifluoro-2-oxopropyl)acetamide; Homo sapiens [Akahoshi 2001a]
- 0.000369 mM for 2-(5-Benzenesulfonylamino-6-oxo-2-phenyl-1,6-dihydro-1-pyrimidinyl)-N-(1-benzyl-3,3,3-trifluoro-2-oxopropyl)acetamide; Homo sapiens [Akahoshi 2001a]
- 0.000377 mM for 2-[5-Amino-6-oxo-2-(2-thienyl)-1,6-dihydro-1-pyrimidinyl]-N-(1-benzyl-3,3,3-trifluoro-2-oxopropyl)acetamide; Homo sapiens [Akahoshi 2001a]
- 0.000389 mM for 2-(5-Amino-6-oxo-2-phenyl-1,6-dihydro-1-pyrimidinyl)-N-(1-benzyl-3,3,3-trifluoro-2-oxopropyl)acetamide; Homo sapiens [Akahoshi 2001a]
- 0.0004 mM for 2-[2-[2-[5-amino-2-(3-amino-phenyl)-6-oxo-6H-pyrimidin-1-yl]-acetylamido]-3-phenyl-propionyl]-benzooxazole-5-carboxylic acid methyl ester (pH 7.5, 37°C); Homo sapiens [Akahoshi 2001c]
- 0.000471 mM for 2-[5-Amino-2-(4-chlorophenyl)-6-oxo-1,6-dihydro-1-pyrimidinyl]-N-(1-benzyl-3,3,3-trifluoro-2-oxopropyl)acetamide; Homo sapiens [Akahoshi 2001a]
- 0.000479 mM for 2-[5-Amino-2-(4-hydroxyphenyl)-6-oxo-1,6-dihydro-1-pyrimidinyl]-N-(1-benzyl-3,3,3-trifluoro-2-oxopropyl)acetamide; Homo sapiens [Akahoshi 2001a]
- 0.000487 mM for 2-[5-Amino-2-(4-methoxyphenyl)-6-oxo-1,6-dihydro-1-pyrimidinyl]-N-(1-benzyl-3,3,3-trifluoro-2-oxopropyl)acetamide; Homo sapiens [Akahoshi 2001a]
- 0.000489 mM for 2-[5-Amino-2-(4-fluoro-phenyl)-6-oxo-6H-pyrimidin-1-yl]-N-[1-benzyl-2-(5-methoxy-benzooxazol-2-yl)-2-oxo-ethyl]-acetamide (pH 7.5, 37°C); Homo sapiens [Akahoshi 2001c]
- 0.000489 mM for 2-[5-Amino-2-(4-fluorophenyl)-6-oxo-1,6-dihydro-1-pyrimidinyl]-N-[1-[(5-aminobenzoxazol-2-yl)carbonyl]-2-phenylethyl]acetamide (pH 7.5, 37°C); Homo sapiens [Akahoshi 2001c]
- 0.000547 mM for 2-[5-Amino-2-(4-nitrophenyl)-6-oxo-1,6-dihydro-1-pyrimidinyl]-N-(1-benzyl-3,3,3-trifluoro-2-oxopropyl)acetamide; Homo sapiens [Akahoshi 2001a]
- 0.000658 mM for 2-[5-Amino-6-oxo-2-(3-pyridyl)-1,6-dihydro-1-pyrimidinyl]-N-(1-benzyl-3,3,3-trifluoro-2-oxopropyl)acetamide; Homo sapiens [Akahoshi 2001a]
- 0.00076 mM for 2-[5-Amino-2-(4-fluorophenyl)-6-oxo-1,6-dihydro-1-pyrimidinyl]-N-[1-[(5-carboxybenzoxazol-2-yl)carbonyl]-2-phenylethyl]acetamide; Homo sapiens [Akahoshi 2001b]
- 0.00103 mM for 2-(5-Methanesulfonylamino-6-oxo-2-phenyl-1,6-dihydro-1-pyrimidinyl)-N-(1-benzyl-3,3,3-trifluoro-2-oxopropyl)acetamide; Homo sapiens [Akahoshi 2001a]
- 0.00122 mM for 2-[5-Amino-6-oxo-2-(4-pyridyl)-1,6-dihydro-1-pyrimidinyl]-N-(1-benzyl-3,3,3-trifluoro-2-oxopropyl)acetamide; Homo sapiens [Akahoshi 2001a]
- 0.00126 mM for N-[2-[5-amino-2-(3-chloro-phenyl)-6-oxo-6H-pyrimidin-1-yl]-acetyl]-N,N'-dibenzyl-2,2-difluoro-malonamide (pH 7.5, 37°C); Mus musculus [Akahoshi 2001c]
- 0.00212 mM for 2-[5-Amino-2-(4-fluorophenyl)-6-oxo-1,6-dihydro-1-pyrimidinyl]-N-[1-[(5-hydroxybenzoxazol-2-yl)carbonyl]-2-phenylethyl]acetamide; Homo sapiens [Akahoshi 2001b]
- 0.00385 mM for 2-[5-Amino-2-(4-fluoro-phenyl)-6-oxo-6H-pyrimidin-1-yl]-N-(1-benzyl-2-oxo-2-thiazol-2-yl-ethyl)-acetamide; Homo sapiens [Akahoshi 2001b]
- 0.00424 mM for N-[2-[5-amino-2-(3-chloro-phenyl)-6-oxo-6H-pyrimidin-1-yl]-acetyl]-N,N'-dibenzyl-2,2-difluoro-malonamide (pH 7.5, 37°C); Rattus norvegicus [Akahoshi 2001c]
- 0.00447 mM for 2-(5-Oxaloamino-6-oxo-2-phenyl-1,6-dihydro-1-pyrimidinyl)-N-(1-benzyl-3,3,3-trifluoro-2-oxopropyl)acetamide; Homo sapiens [Akahoshi 2001a]
- 0.00589 mM for 2-[5-Amino-2-(4-fluoro-phenyl)-6-oxo-6H-pyrimidin-1-yl]-N-[1-benzyl-2-(4,5-dihydro-oxazol-2-yl)-2-oxo-ethyl]-acetamide; Homo sapiens [Akahoshi 2001b]
- 0.02 mM for N-(1-Benzyl-3,3,3-trifluoro-2-oxopropyl)acetamide; Homo sapiens [Akahoshi 2001a]
- 0.03 mM for 2-(5-Amino-6-oxo-2-phenyl-1,6-dihydro-1-pyrimidinyl)-N-(1-benzyl-3,3,3-trifluoro-2-hydroxypropyl)acetamide; Homo sapiens [Akahoshi 2001a]
- 0.03 mM for 3-[5-Amino-6-oxo-2-(m-tolyl)-1,6-dihydro-1-pyrimidinyl]-N-(1-benzyl-3,3,3-trifluoro-2-oxopropyl)propanamide; Homo sapiens [Akahoshi 2001a]
- 0.06 mM for 2-(5-Amino-6-oxo-1,6-dihydro-1-pyrimidinyl)-N-(1-benzyl-3,3,3-trifluoro-2-oxopropyl)acetamide; Homo sapiens [Akahoshi 2001a]
- 0.08 mM for 2-(5-amino-6-oxo-2-phenyl-1,6-dihydro-1-pyrimidinyl)-N-methylacetamide; Homo sapiens [Akahoshi 2001a]
- 0.11 mM for 2-(5-amino-6-oxo-2-phenyl-1,6-dihydro-1-pyrimidinyl)-N-(2-phenethyl)acetamide; Homo sapiens [Akahoshi 2001a]

IC50:
- 0.0000023 mM for JNJ-10311795; Homo sapiens [DOrleans-Juste 2008]
- 0.0000025 mM for 2-(5-formylamino-6-oxo-2-phenyl-1,6-dihydropyrimidine-1-yl)-N-[[3,4-dioxo-1-phenyl-7-(2-pyridyloxy)]-2-heptyl]acetamide; Homo sapiens [DOrleans-Juste 2008]
- 0.00000262 mM for Y-40018; Homo sapiens [DOrleans-Juste 2008]
- 0.0000028 mM for Suc-Val-Pro-PheP-(OPh)2; Homo sapiens [Miyazaki 2006b]
- 0.0000035 mM for [1-(5-chloro-1-benzothiophen-3-yl)-2-[[(E)-2-(3-chlorophenyl)ethenyl]amino]-2-oxoethyl]methylphosphinic acid; Homo sapiens [Greco 2007]
- 0.0000045 mM for [2-(3-[methyl[1-(naphthalen-2-ylcarbonyl)piperidin-4-yl]carbamoyl]naphthalen-2-yl)-1-naphthalen-1-yl-2-oxoethyl]phosphonic acid; Homo sapiens [Greco 2007]
- 0.00000485 mM for Y-40079; Homo sapiens [DOrleans-Juste 2008]
- 0.0000054 mM for 4-[1-[[bis-(4-methyl-phenyl)-methyl]-carbamoyl]-3-(2-ethoxy-benzyl)-4-oxo-azetidine-2-yloxy]-benzoic acid; Homo sapiens [DOrleans-Juste 2008]
- 0.0000054 mM for 4-[1-[bis-(4-methyl-phenyl)-methyl]-carbamoyl]-3-(2-ethoxy-benzyl)-4-oxo-azetidine-2-yloxy-benzoic acid; Homo sapiens [Miyazaki 2006b]
- 0.0000062 mM for 4-[1-(naphthylmethyl)benzimidazol-2-ylthio]butanoic acid; Homo sapiens [DOrleans-Juste 2008]
- 0.000007 mM for TY-51469; Homo sapiens [DOrleans-Juste 2008]
- 0.0000089 mM for 2-amino-4-[(1R)-1-[[(3E,6R)-6-[(5-chloro-2-methoxyphenyl)methyl]-7-oxo-3-(phenoxyimino)-1,4-diazepane-1-carbonyl]amino]propyl]benzoic acid (pH and temperature not specified in the publication); Homo sapiens [Futamura-Takahashi 2018]
- 0.00001 mM for [1-(5-chloro-1-methyl-1H-indol-3-yl)-2-(naphthalen-2-ylamino)-2-oxoethyl]methylphosphinic acid; Homo sapiens [Greco 2007]
- 0.000011 mM for [1-(5-chloro-1-benzothiophen-3-yl)-2-[[(E)-2-(3,4-difluorophenyl)ethenyl]amino]-2-oxoethyl]phosphonic acid; Homo sapiens [Greco 2007]
- 0.000011 mM for RO5066852 (pH 7.4, temperature not specified in the publication); Homo sapiens [Bot 2011]
- 0.000012 mM for 2-(5-formylamino-6-oxo-2-phenyl-1,6-dihydropyrimidine-1-yl)-N-[[3,4-dioxo-1-phenyl-7-(2-pyridyloxy)]-heptyl] acetamide; Canis lupus familiaris [Miyazaki 2006b]
- 0.000013 mM for [1-(5-chloro-1-methyl-1H-indol-3-yl)-2-(naphthalen-2-ylamino)-2-oxoethyl]phosphonic acid; Homo sapiens [Greco 2007]
- 0.000014 mM for SF2809-VI (the inhibitor is isolated from the fermentation broth of Dactylosporangium sp., specific chymase inhibitor with little or no inhibitory activity against chymotrypsin or cathepsin G, IC50: 0.000014 mM); Homo sapiens [Tani 2004]
- 0.000016 mM for [1-(5-chloro-1-methyl-1H-indol-3-yl)-2-[[(E)-2-(4-fluorophenyl)ethenyl]amino]-2-oxoethyl]phosphonic acid; Homo sapiens [Greco 2007]
- 0.000016 mM for ONO-WH-236 (pH and temperature not specified in the publication); Cavia porcellus [Nabe 2013]
- 0.000017 mM for [1-(5-chloro-1-benzothiophen-3-yl)-2-[[(E)-2-(3-chloro-5-fluorophenyl)ethenyl]amino]-2-oxoethyl]methylphosphinic acid; Homo sapiens [Greco 2007]
- 0.000018 mM for 4-[(4-chlorophenyl)sulfonyl]-1,4-diazepane-2,5-dione (in 50 mM Tris/HCl buffer (pH 7.5) containing 1 M NaCl and 0.01% Triton X-100); Homo sapiens [Tanaka 2007]
- 0.000021 mM for [1-(5-chloro-1-methyl-1H-indol-3-yl)-2-[[(E)-2-(3,4-difluorophenyl)ethenyl]amino]-2-oxoethyl]methylphosphinic acid; Homo sapiens [Greco 2007]
- 0.000023 mM for 4-[(4-chlorophenyl)sulfonyl]-6-(4,5-dichloro-2-methoxybenzyl)-1,4-diazepane-2,5-dione (in 50 mM Tris/HCl buffer (pH 7.5) containing 1 M NaCl and 0.01% Triton X-100); Homo sapiens [Tanaka 2007]
- 0.000025 mM for 2-(5-formylamino-6-oxo-2-phenyl-1,6-dihydropyrimidine-1-yl)-N-[[3,4-dioxo-1-phenyl-7-(2-pyridyloxy)]-heptyl] acetamide; Homo sapiens [Miyazaki 2006b]
- 0.000026 mM for 4-[(4-chlorophenyl)sulfonyl]-6-(5-fluoro-2-methoxybenzyl)-1,4-diazepane-2,5-dione (in 50 mM Tris/HCl buffer (pH 7.5) containing 1 M NaCl and 0.01% Triton X-100); Homo sapiens [Tanaka 2007]
- 0.000027 mM for (6S)-6-(5-chloro-2-methoxybenzyl)-4-[(4-chlorophenyl)sulfonyl]-1,4-diazepane-2,5-dione (in 50 mM Tris/HCl buffer (pH 7.5) containing 1 M NaCl and 0.01% Triton X-100); Homo sapiens [Tanaka 2007]
- 0.000027 mM for 3-([1-[(4-chlorophenyl)sulfonyl]-3,7-dioxo-1,4-diazepan-6-yl]methyl)-4-methoxybenzonitrile (in 50 mM Tris/HCl buffer (pH 7.5) containing 1 M NaCl and 0.01% Triton X-100); Homo sapiens [Tanaka 2007]
- 0.000029 mM for [1-(5-chloro-1-benzothiophen-3-yl)-2-(naphthalen-2-ylamino)-2-oxoethyl]phosphonic acid; Homo sapiens [Greco 2007]
- 0.000034 mM for 6-(5-chloro-2-methoxybenzyl)-4-[(4-chlorophenyl)sulfonyl]-1,4-diazepane-2,5-dione (in 50 mM Tris/HCl buffer (pH 7.5) containing 1 M NaCl and 0.01% Triton X-100); Homo sapiens [Tanaka 2007]
- 0.000037 mM for 2-[4-(5-fluoro-3-methylbenzo[b] thiophen-2-yl)sulfonamido-3-methansulfonylphenyl]oxazole-4-carboxylic acid; Homo sapiens [Miyazaki 2006b]
- 0.000037 mM for TY-51184; Homo sapiens [DOrleans-Juste 2008]
- 0.000039 mM for [4-chloro-2-([1-[(4-chlorophenyl)sulfonyl]-3,7-dioxo-1,4-diazepan-6-yl]methyl)phenoxy]acetic acid (in 50 mM Tris/HCl buffer (pH 7.5) containing 1 M NaCl and 0.01% Triton X-100); Homo sapiens [Tanaka 2007]
- 0.000041 mM for SF2809-II (the inhibitor is isolated from the fermentation broth of Dactylosporangium sp., specific chymase inhibitor with little or no inhibitory activity against chymotrypsin or cathepsin G, IC50: 0.000041 mM); Homo sapiens [Tani 2004]
- 0.000042 mM for 2-[4-chloro-2-([1-[(4-chlorophenyl)sulfonyl]-3,7-dioxo-1,4-diazepan-6-yl]methyl)phenoxy]-N-methylacetamide (in 50 mM Tris/HCl buffer (pH 7.5) containing 1 M NaCl and 0.01% Triton X-100); Homo sapiens [Tanaka 2007]
- 0.000043 mM for chymostatin (in 50 mM Tris/HCl buffer (pH 7.5) containing 1 M NaCl and 0.01% Triton X-100); Homo sapiens [Tanaka 2007]
- 0.000043 mM for SF2809-V (the inhibitor is isolated from the fermentation broth of Dactylosporangium sp., specific chymase inhibitor with little or no inhibitory activity against chymotrypsin or cathepsin G, IC50: 0.000043 mM); Homo sapiens [Tani 2004]
- 0.00005 mM for 4-[(1R)-1-[[(3E,6R)-6-[(5-chloro-2-methoxyphenyl)methyl]-7-oxo-3-(phenoxyimino)-1,4-diazepane-1-carbonyl]amino]propyl]benzoic acid (pH and temperature not specified in the publication); Homo sapiens [Futamura-Takahashi 2018]
- 0.00005 mM for [1-(5-chloro-1-benzothiophen-3-yl)-2-oxo-2-[[(E)-2-phenylethenyl]amino]ethyl]methylphosphinic acid; Homo sapiens [Greco 2007]
- 0.000058 mM for 2-[4-(5-fluoro-3-methylbenzo[b] thiophen-2-yl)sulfonamido-3-methansulfonylphenyl]oxazole-4-carboxylic acid; Canis lupus familiaris [Miyazaki 2006b]
- 0.000058 mM for [1-(5-chloro-1-benzothiophen-3-yl)-2-[[(E)-2-(3,4-difluorophenyl)ethenyl]amino]-2-oxoethyl]methylphosphinic acid; Homo sapiens [Greco 2007]
- 0.00006 mM for 3-[(3,4-dimethoxyphenyl)sulfonyl]-1-(3,4-dimethylphenyl)imidazoline-2,4-dione; Homo sapiens [DOrleans-Juste 2008]
- 0.00006 mM for [1-(5-chloro-1-benzothiophen-3-yl)-2-oxo-2-[[(E)-2-phenylethenyl]amino]ethyl]phosphonic acid; Homo sapiens [Greco 2007]
- 0.000066 mM for [1-(5-chloro-1-benzothiophen-3-yl)-2-[[(E)-2-(4-fluorophenyl)ethenyl]amino]-2-oxoethyl]phosphonic acid; Homo sapiens [Greco 2007]
- 0.000078 mM for 2-amino-4-[(1R)-1-[[(3E,6R)-6-[(5-chloro-2-methoxyphenyl)methyl]-3-(ethoxyimino)-7-oxo-1,4-diazepane-1-carbonyl]amino]propyl]benzoic acid (pH and temperature not specified in the publication); Homo sapiens [Futamura-Takahashi 2018]
- 0.00008 mM for [1-(5-chloro-1-benzothiophen-3-yl)-2-(naphthalen-2-ylamino)-2-oxoethyl]methylphosphinic acid; Homo sapiens [Greco 2007]
- 0.000081 mM for SF2809-IV (the inhibitor is isolated from the fermentation broth of Dactylosporangium sp., specific chymase inhibitor with little or no inhibitory activity against chymotrypsin or cathepsin G, IC50: 0.000081mM); Homo sapiens [Tani 2004]
- 0.000083 mM for 6-(5-chloro-2-ethoxybenzyl)-4-[(4-chlorophenyl)sulfonyl]-1,4-diazepane-2,5-dione (in 50 mM Tris/HCl buffer (pH 7.5) containing 1 M NaCl and 0.01% Triton X-100); Homo sapiens [Tanaka 2007]
- 0.00009 mM for [1-(1-methyl-1H-indol-3-yl)-2-(naphthalen-2-ylamino)-2-oxoethyl]phosphonic acid; Homo sapiens [Greco 2007]
- 0.00011 mM for 6-(2-chlorobenzyl)-4-[(4-chlorophenyl)sulfonyl]-1,4-diazepane-2,5-dione (in 50 mM Tris/HCl buffer (pH 7.5) containing 1 M NaCl and 0.01% Triton X-100); Homo sapiens [Tanaka 2007]
- 0.00012 mM for [1-(1-benzothiophen-3-yl)-2-(naphthalen-2-ylamino)-2-oxoethyl]phosphonic acid; Homo sapiens [Greco 2007]
- 0.000128 mM for 2-[4-(5-fluoro-3-methylbenzo[b] thiophen-2-yl)sulfonamido-3-methansulfonylphenyl]oxazole-4-carboxylic acid; Mesocricetus auratus [Miyazaki 2006b]
- 0.00013 mM for SUN-C8257; Homo sapiens [DOrleans-Juste 2008]
- 0.00014 mM for 4-[(4-chlorophenyl)sulfonyl]-6-(2-methoxybenzyl)-1,4-diazepane-2,5-dione (in 50 mM Tris/HCl buffer (pH 7.5) containing 1 M NaCl and 0.01% Triton X-100); Homo sapiens [Tanaka 2007]
- 0.00015 mM for 4-[(4-chlorophenyl)sulfonyl]-6-(2-fluorobenzyl)-1,4-diazepane-2,5-dione (in 50 mM Tris/HCl buffer (pH 7.5) containing 1 M NaCl and 0.01% Triton X-100); Homo sapiens [Tanaka 2007]
- 0.00016 mM for [1-(5-chloro-1-benzothiophen-3-yl)-2-(naphthalen-2-ylamino)-2-oxoethyl]ethylphosphinic acid; Homo sapiens [Greco 2007]
- 0.000165 mM for [1-(5-chloro-1-benzothiophen-3-yl)-2-[[(E)-2-(3,4-difluorophenyl)ethenyl]amino]-2-oxoethyl]ethylphosphinic acid; Homo sapiens [Greco 2007]
- 0.00017 mM for 2-amino-4-[(1R)-1-([[(6S)-6-(5-chloro-2-methoxybenzyl)-3,7-dioxo-1,4-diazepan-1-yl]carbonyl]amino)propyl]benzoic acid; Homo sapiens [Maruoka 2007]
- 0.00018 mM for 4-[(4-chlorophenyl)sulfonyl]-6-(2-ethoxybenzyl)-1,4-diazepane-2,5-dione (in 50 mM Tris/HCl buffer (pH 7.5) containing 1 M NaCl and 0.01% Triton X-100); Homo sapiens [Tanaka 2007]
- 0.00019 mM for [1-naphthalen-1-yl-2-(naphthalen-2-ylamino)-2-oxoethyl]phosphonic acid; Homo sapiens [Greco 2007]
- 0.00021 mM for methyl[1-naphthalen-2-yl-2-(naphthalen-2-ylamino)-2-oxoethyl]phosphinic acid; Homo sapiens [Greco 2007]
- 0.00022 mM for 4-[(4-chlorophenyl)sulfonyl]-6-(5-chloro-2-propoxybenzyl)-1,4-diazepane-2,5-dione (in 50 mM Tris/HCl buffer (pH 7.5) containing 1 M NaCl and 0.01% Triton X-100); Homo sapiens [Tanaka 2007]
- 0.00024 mM for 3-[(1R)-1-([[(6S)-6-(5-chloro-2-methoxybenzyl)-3,7-dioxo-1,4-diazepan-1-yl]carbonyl]amino)propyl]benzoic acid; Homo sapiens [Maruoka 2007]
- 0.00024 mM for 4-[(1R)-1-[[(3E,6R)-6-[(5-chloro-2-methoxyphenyl)methyl]-3-(ethoxyimino)-7-oxo-1,4-diazepane-1-carbonyl]amino]propyl]benzoic acid (pH and temperature not specified in the publication); Homo sapiens [Futamura-Takahashi 2018]
- 0.00024 mM for [1-(5-chloro-1-benzothiophen-3-yl)-2-(naphthalen-2-ylamino)-2-oxoethyl](2-phenylethyl)phosphinic acid; Homo sapiens [Greco 2007]
- 0.00024 mM for chymostatin; Homo sapiens [DOrleans-Juste 2008]
- 0.00028 mM for 2-(5-formylamino-6-oxo-2-phenyl-1,6-dihydropyrimidine-1-yl)-N-[[3,4-dioxo-1-phenyl-7-(2-pyridyloxy)]-heptyl] acetamide; Mesocricetus auratus [Miyazaki 2006b]
- 0.00028 mM for 6-(2-butoxy-5-chlorobenzyl)-4-[(4-chlorophenyl)sulfonyl]-1,4-diazepane-2,5-dione (in 50 mM Tris/HCl buffer (pH 7.5) containing 1 M NaCl and 0.01% Triton X-100); Homo sapiens [Tanaka 2007]
- 0.00028 mM for [1-(5-chloro-1-benzothiophen-3-yl)-2-[[(E)-2-(4-methoxyphenyl)ethenyl]amino]-2-oxoethyl]phosphonic acid; Homo sapiens [Greco 2007]
- 0.0003 mM for 2-amino-4-[(1R)-1-([(6R)-6-[(5-chloro-2-methoxyphenyl)methyl]-3,7-dioxo-1,4-diazepane-1-carbonyl]amino)propyl]benzoic acid (pH and temperature not specified in the publication); Homo sapiens [Futamura-Takahashi 2018]
- 0.0003 mM for 2-amino-4-[(1R)-1-([[(6S)-6-(5-chloro-2-methoxybenzyl)-3,7-dioxo-1,4-diazepan-1-yl]carbonyl]amino)propyl]benzoic acid; Homo sapiens [Maruoka 2007]
- 0.00031 mM for 3-[(3-amino-4-carboxy) phenylsulfonyl]-7-chloroquinazolone-2,4(1H,3H)-dione; Homo sapiens [Miyazaki 2006b]
- 0.00031 mM for 6-(3-chlorobenzyl)-4-[(4-chlorophenyl)sulfonyl]-1,4-diazepane-2,5-dione (in 50 mM Tris/HCl buffer (pH 7.5) containing 1 M NaCl and 0.01% Triton X-100); Homo sapiens [Tanaka 2007]
- 0.00034 mM for 2-amino-4-[(1R)-1-([[(6R)-6-(5-chloro-2-methoxybenzyl)-3,7-dioxo-1,4-diazepan-1-yl]carbonyl]amino)propyl]benzoic acid; Homo sapiens [Maruoka 2007]
- 0.00036 mM for SUN-C8007; Homo sapiens [DOrleans-Juste 2008]
- 0.00041 mM for 2-amino-5-[(1R)-1-([[(6R)-6-(5-chloro-2-methoxybenzyl)-3,7-dioxo-1,4-diazepan-1-yl]carbonyl]amino)propyl]benzoic acid; Homo sapiens [Maruoka 2007]
- 0.00042 mM for 6-benzyl-4-[(4-chlorophenyl)sulfonyl]-1,4-diazepane-2,5-dione (in 50 mM Tris/HCl buffer (pH 7.5) containing 1 M NaCl and 0.01% Triton X-100); Homo sapiens [Tanaka 2007]
- 0.00046 mM for 4-[(1R)-1-([[(6R)-6-(5-chloro-2-methoxybenzyl)-3,7-dioxo-1,4-diazepan-1-yl]carbonyl]amino)propyl]-2-hydroxybenzoic acid; Homo sapiens [Maruoka 2007]
- 0.00046 mM for 6-(4-chlorobenzyl)-4-[(4-chlorophenyl)sulfonyl]-1,4-diazepane-2,5-dione (in 50 mM Tris/HCl buffer (pH 7.5) containing 1 M NaCl and 0.01% Triton X-100); Homo sapiens [Tanaka 2007]
- 0.00047 mM for 4-[(1R)-1-([[(6R)-6-(5-chloro-2-methoxybenzyl)-3,7-dioxo-1,4-diazepan-1-yl]carbonyl]amino)propyl]benzoic acid; Homo sapiens [Maruoka 2007]
- 0.0005 mM for 2-amino-4-[(1R)-1-([[(6R)-6-(5-chloro-2-methoxybenzyl)-3,7-dioxo-1,4-diazepan-1-yl]carbonyl]amino)propyl]benzoic acid; Homo sapiens [Maruoka 2007]
- 0.00054 mM for 3-[(1R)-1-([[(6R)-6-(5-chloro-2-methoxybenzyl)-3,7-dioxo-1,4-diazepan-1-yl]carbonyl]amino)propyl]benzoic acid; Homo sapiens [Maruoka 2007]
- 0.00057 mM for 4-[(1R)-1-([(6R)-6-[(5-chloro-2-methoxyphenyl)methyl]-3,7-dioxo-1,4-diazepane-1-carbonyl]amino)propyl]benzoic acid (pH and temperature not specified in the publication); Homo sapiens [Futamura-Takahashi 2018]
- 0.00058 mM for 4-[(1R)-1-[[(3E,6R)-6-[(5-chloro-2-methoxyphenyl)methyl]-7-oxo-3-[[(propan-2-yl)oxy]imino]-1,4-diazepane-1-carbonyl]amino]propyl]benzoic acid (pH and temperature not specified in the publication); Homo sapiens [Futamura-Takahashi 2018]
- 0.00063 mM for 4-[(1R)-1-([[(6R)-6-(5-chloro-2-methoxybenzyl)-3,7-dioxo-1,4-diazepan-1-yl]carbonyl]amino)propyl]benzoic acid; Homo sapiens [Maruoka 2007]
- 0.00068 mM for 3-[(3-amino-4-carboxy) phenylsulfonyl]-7-chloroquinazolone-2,4(1H,3H)-dione; Mesocricetus auratus [Miyazaki 2006b]
- 0.00092 mM for [1-(1H-indol-3-yl)-2-(naphthalen-2-ylamino)-2-oxoethyl]phosphonic acid; Homo sapiens [Greco 2007]
- 0.0011 mM for 4-[(4-chlorophenyl)sulfonyl]-6-(5-hydroxy-2-methoxybenzyl)-1,4-diazepane-2,5-dione (in 50 mM Tris/HCl buffer (pH 7.5) containing 1 M NaCl and 0.01% Triton X-100); Homo sapiens [Tanaka 2007]
- 0.0012 mM for 4-[(1R)-1-([(3E,6R)-6-[(5-chloro-2-methoxyphenyl)methyl]-3-[(2-methylpropoxy)imino]-7-oxo-1,4-diazepane-1-carbonyl]amino)propyl]benzoic acid (pH and temperature not specified in the publication); Homo sapiens [Futamura-Takahashi 2018]
- 0.0015 mM for (6E)-4-[(4-chlorophenyl)sulfonyl]-6-(phenylmethylidene)-1,4-diazepane-2,5-dione (in 50 mM Tris/HCl buffer (pH 7.5) containing 1 M NaCl and 0.01% Triton X-100); Homo sapiens [Tanaka 2007]
- 0.0018 mM for 4-[(1R)-1-([[(6R)-6-(5-chloro-2-methoxybenzyl)-3,7-dioxo-1,4-diazepan-1-yl]carbonyl]amino)propyl]-2-hydroxybenzoic acid; Homo sapiens [Maruoka 2007]
- 0.0021 mM for [1-(5-chloro-1-benzothiophen-3-yl)-2-(naphthalen-2-ylamino)-2-oxoethyl]phenylphosphinic acid; Homo sapiens [Greco 2007]
- 0.0021 mM for SF2809-III (the inhibitor is isolated from the fermentation broth of Dactylosporangium sp., specific chymase inhibitor with little or no inhibitory activity against chymotrypsin or cathepsin G, IC50: 0.0021 mM); Homo sapiens [Tani 2004]
- 0.0024 mM for 4-[(1R)-1-([(3E,6R)-6-[(5-chloro-2-methoxyphenyl)methyl]-3-[(cyclopentyloxy)imino]-7-oxo-1,4-diazepane-1-carbonyl]amino)propyl]benzoic acid (pH and temperature not specified in the publication); Homo sapiens [Futamura-Takahashi 2018]
- 0.0025 mM for 2-amino-5-[(1R)-1-([[(6R)-6-(5-chloro-2-methoxybenzyl)-3,7-dioxo-1,4-diazepan-1-yl]carbonyl]amino)propyl]benzoic acid; Homo sapiens [Maruoka 2007]
- 0.0025 mM for [1-(1-benzofuran-3-yl)-2-(naphthalen-2-ylamino)-2-oxoethyl]phosphonic acid; Homo sapiens [Greco 2007]
- 0.0026 mM for methyl 3-[(1R)-1-([[(6R)-6-(5-chloro-2-methoxybenzyl)-3,7-dioxo-1,4-diazepan-1-yl]carbonyl]amino)propyl]benzoate; Homo sapiens [Maruoka 2007]
- 0.0028 mM for 6-(5-chloro-2-methoxybenzyl)-3,7-dioxo-N-(1-phenylpropyl)-1,4-diazepane-1-carboxamide; Homo sapiens [Maruoka 2007]
- 0.003 mM for 6-(5-chloro-2-methoxybenzyl)-N-(2-methyl-1-phenylpropyl)-3,7-dioxo-1,4-diazepane-1-carboxamide; Homo sapiens [Maruoka 2007]
- 0.0041 mM for 5-[(1R)-1-([[(6R)-6-(5-chloro-2-methoxybenzyl)-3,7-dioxo-1,4-diazepan-1-yl]carbonyl]amino)propyl]-2-hydroxybenzoic acid; Homo sapiens [Maruoka 2007]
- 0.0042 mM for 6-(3-chloro-5-fluoro-2-methoxybenzyl)-4-[(4-chlorophenyl)sulfonyl]-1,4-diazepane-2,5-dione (in 50 mM Tris/HCl buffer (pH 7.5) containing 1 M NaCl and 0.01% Triton X-100); Homo sapiens [Tanaka 2007]
- 0.0043 mM for 3-[(1R)-1-([[(6R)-6-(5-chloro-2-methoxybenzyl)-3,7-dioxo-1,4-diazepan-1-yl]carbonyl]amino)propyl]benzoic acid; Homo sapiens [Maruoka 2007]
- 0.0049 mM for N-benzyl-6-(5-chloro-2-methoxybenzyl)-3,7-dioxo-1,4-diazepane-1-carboxamide; Homo sapiens [Maruoka 2007]
- 0.005 mM for 4-[(1R)-1-([[(6R)-6-(5-chloro-2-methoxybenzyl)-3,7-dioxo-1,4-diazepan-1-yl]carbonyl]amino)propyl]benzoic acid; Homo sapiens [Maruoka 2007]
- 0.0053 mM for 6-(5-chloro-2-methoxybenzyl)-3,7-dioxo-N-(1-phenylethyl)-1,4-diazepane-1-carboxamide; Homo sapiens [Maruoka 2007]
- 0.0061 mM for 2-amino-5-[(1R)-1-([[(6R)-6-(5-chloro-2-methoxybenzyl)-3,7-dioxo-1,4-diazepan-1-yl]carbonyl]amino)propyl]benzoic acid; Homo sapiens [Maruoka 2007]

References:
[Akahoshi 2001a] Akahoshi, F.; Ashimori, A.; Yoshimura, T.; Imada, T.; Nakajima, M.; Mitsutomi, N.; Kuwahara, S.; Ohtsuka, T.; Fukaya, C.; Miyazaki, M.; Nakamura, N. Non-peptidic inhibitors of human chymase. Synthesis, structure-activity relationships, and pharmacokinetic profiles of a series of 5-amino-6-oxo-1,6-dihydropyrimidine-containing trifluoromethyl ketones (2001), Bioorg. Med. Chem., 9, 301-315.
[Neumann 2001] Neumann, U.; Schechter, N.M.; Gutschow, M. Inhibition of human chymase by 2-amino-3,1-benzoxazin-4-ones (2001), Bioorg. Med. Chem., 9, 947-954.
[Tani 2004] Tani, M.; Gyobu, Y.; Sasaki, T.; Takenouchi, O.; Kawamura, T.; Kamimura, T.; Harada, T. SF2809 compounds, novel chymase inhibitors from Dactylosporangium sp. 1. Taxonomy, fermentation, isolation and biological properties (2004), J. Antibiot., 57, 83-88.
[Akahoshi 2001b] Akahoshi, F.; Ashimori, A.; Sakashita, H.; Yoshimura, T.; Imada, T.; Nakajima, M.; Mitsutomi, N.; Kuwahara, S.; Ohtsuka, T.; Fukaya, C.; Miyazaki, M.; Nakamura, N. Synthesis, structure-activity relationships, and pharmacokinetic profiles of nonpeptidic alpha-keto heterocycles as novel inhibitors of human chymase (2001), J. Med. Chem., 44, 1286-1296.
[Akahoshi 2001c] Akahoshi, F.; Ashimori, A.; Sakashita, H.; Yoshimura, T.; Eda, M.; Imada, T.; Nakajima, M.; Mitsutomi, N.; Kuwahara, S.; Ohtsuka, T.; Fukaya, C.; Miyazaki, M.; Nakamura, N. Synthesis, structure-activity relationships, and pharmacokinetic profiles of nonpeptidic difluoromethylene ketones as novel inhibitors of human chymase (2001), J. Med. Chem., 44, 1297-1304.
[Tanaka 2007] Tanaka, T.; Muto, T.; Maruoka, H.; Imajo, S.; Fukami, H.; Tomimori, Y.; Fukuda, Y.; Nakatsuka, T. Identification of 6-substituted 4-arylsulfonyl-1,4-diazepane-2,5-diones as a novel scaffold for human chymase inhibitors (2007), Bioorg. Med. Chem. Lett., 17, 3431-3434.
[Maruoka 2007] Maruoka, H.; Muto, T.; Tanaka, T.; Imajo, S.; Tomimori, Y.; Fukuda, Y.; Nakatsuka, T. Development of 6-benzyl substituted 4-aminocarbonyl-1,4-diazepane-2,5-diones as orally active human chymase inhibitors (2007), Bioorg. Med. Chem. Lett., 17, 3435-3439.
[Greco 2007] Greco, M.N.; Hawkins, M.J.; Powell, E.T.; Almond, H.R.; de Garavilla, L.; Hall, J.; Minor, L.K.; Wang, Y.; Corcoran, T.W.; Di Cera, E.; Cantwell, A.M.; Savvides, S.N.; Damiano, B.P.; Maryanoff, B.E. Discovery of potent, selective, orally active, nonpeptide inhibitors of human mast cell chymase (2007), J. Med. Chem., 50, 1727-1730.
[Miyazaki 2006b] Miyazaki, M.; Takai, S.; Jin, D.; Muramatsu, M. Pathological roles of angiotensin II produced by mast cell chymase and the effects of chymase inhibition in animal models (2006), Pharmacol. Ther., 112, 668-676.
[DOrleans-Juste 2008] DOrleans-Juste, P.; Houde, M.; Rae, G.A.; Bkaily, G.; Carrier, E.; Simard, E. Endothelin-1 (1-31): from chymase-dependent synthesis to cardiovascular pathologies (2008), Vascul. Pharmacol., 49, 51-62.
[Bot 2011] Bot, I.; Bot, M.; van Heiningen, S.H.; van Santbrink, P.J.; Lankhuizen, I.M.; Hartman, P.; Gruener, S.; Hilpert, H.; van Berkel, T.J.; Fingerle, J.; Biessen, E.A. Mast cell chymase inhibition reduces atherosclerotic plaque progression and improves plaque stability in ApoE-/- mice (2011), Cardiovasc. Res., 89, 244-252.
[Nabe 2013] Nabe, T.; Kijitani, Y.; Kitagawa, Y.; Sakano, E.; Ueno, T.; Fujii, M.; Nakao, S.; Sakai, M.; Takai, S. Involvement of chymase in allergic conjunctivitis of guinea pigs (2013), Exp. Eye Res., 113, 74-79.
[Futamura-Takahashi 2018] Futamura-Takahashi, J.; Tanaka, T.; Sugawara, H.; Iwashita, S.; Imajo, S.; Oyama, Y.; Muto, T. Structure-based design, synthesis, and binding mode analysis of novel and potent chymase inhibitors (2018), Bioorg. Med. Chem. Lett., 28, 188-192 .